Pathway: IMP biosynthesis via de novo pathway
Organism: Nitrosococcus oceani (strain ATCC 19707 / BCRC 17464 / JCM 30415 / NCIMB 11848 / C-107)

Class: Purine metabolism

Sub-pathway: 5-amino-1-(5-phospho-D-ribosyl)imidazole from N(2)-formyl-N(1)-(5-phospho-D-ribosyl)glycinamide
Step 2 of 2: Phosphoribosylformylglycinamidine cyclo-ligase, gene purM (Noc_1182), UniProt Q3JBW2, EC 6.3.3.1
  2-formamido-N(1)-(5-O-phospho-beta-D-ribosyl)acetamidine + ATP = 5-amino-1-(5-phospho-beta-D-ribosyl)imidazole + ADP + phosphate + H(+) [RHEA:23032]
  Location: Cytoplasm
  Evidence for the pathway: by sequence model

Sub-pathway: 5-amino-1-(5-phospho-D-ribosyl)imidazole-4-carboxamide from 5-amino-1-(5-phospho-D-ribosyl)imidazole-4-carboxylate
Step 1 of 2: Phosphoribosylaminoimidazole-succinocarboxamide synthase, gene purC (Noc_2522), UniProt Q3J871, EC 6.3.2.6
  5-amino-1-(5-phospho-D-ribosyl)imidazole-4-carboxylate + L-aspartate + ATP = (2S)-2-[5-amino-1-(5-phospho-beta-D-ribosyl)imidazole-4-carboxamido]succinate + ADP + phosphate + 2 H(+) [RHEA:22628]
  Evidence for the pathway: by sequence model

Sub-pathway: 5-formamido-1-(5-phospho-D-ribosyl)imidazole-4-carboxamide from 5-amino-1-(5-phospho-D-ribosyl)imidazole-4-carboxamide (10-formyl THF route)
Step 1 of 1: Bifunctional purine biosynthesis protein PurH, gene purH (Noc_1048), UniProt Q3JC90, EC 2.1.2.3, 3.5.4.10
  (6R)-10-formyltetrahydrofolate + 5-amino-1-(5-phospho-beta-D-ribosyl)imidazole-4-carboxamide = 5-formamido-1-(5-phospho-D-ribosyl)imidazole-4-carboxamide + (6S)-5,6,7,8-tetrahydrofolate [RHEA:22192]
  IMP + H2O = 5-formamido-1-(5-phospho-D-ribosyl)imidazole-4-carboxamide [RHEA:18445]
  Evidence for the pathway: by sequence model

Sub-pathway: IMP from 5-formamido-1-(5-phospho-D-ribosyl)imidazole-4-carboxamide
Step 1 of 1: Bifunctional purine biosynthesis protein PurH, gene purH (Noc_1048), UniProt Q3JC90, EC 2.1.2.3, 3.5.4.10
  (6R)-10-formyltetrahydrofolate + 5-amino-1-(5-phospho-beta-D-ribosyl)imidazole-4-carboxamide = 5-formamido-1-(5-phospho-D-ribosyl)imidazole-4-carboxamide + (6S)-5,6,7,8-tetrahydrofolate [RHEA:22192]
  IMP + H2O = 5-formamido-1-(5-phospho-D-ribosyl)imidazole-4-carboxamide [RHEA:18445]
  Evidence for the pathway: by sequence model
